A compound

[Properties]
* Formula: C14H19O6P
* Exact mass: 314.0919
* Mol weight: 314.27

[Classification]
* Pesticides > Obsolete pesticides > Insecticides > Organophosphorus insecticides

This compound is Crotoxyphos.
KEGG compound C18971
Also called: Crotoxyfos

[Cross-references]
* CAS: 7700-17-6
* PubChem: 124489643
* ChEBI: 82110
